# acetyl-CoA:polysialic-acid O-acetyltransferase
KEGG reaction R07249

[Equation]
Acetyl-CoA + alpha-2,8-Linked polymer of sialic acid <=> CoA + Polysialic acid acetylated at O-9

[Compounds]
- CoA (C00010, C21H36N7O16P3S)
- Acetyl-CoA (C00024, C23H38N7O17P3S)
- alpha-2,8-Linked polymer of sialic acid (C04466, (C10H14NO8R)n)
- Polysialic acid acetylated at O-9 (C08721)

[Substrate-product pairs]
- CoA / Acetyl-CoA (RC00004)
- alpha-2,8-Linked polymer of sialic acid / Polysialic acid acetylated at O-9 (RC00041)

[Enzymes]
- polysialic-acid O-acetyltransferase (EC 2.3.1.136)

[Cross-references]
- RHEA: 11611
